A KEGG ortholog group

Pathways:
Cell cycle (map04110)

Diseases:
Roberts-SC phocomelia syndrome (H00572)
Juberg-Hayward syndrome (H02581)

Functional classification:
KEGG Orthology (KO) > Brite Hierarchies > Protein families: genetic information processing > Chromosome and associated proteins
Chromosome and associated proteins > Eukaryotic type > Sister chromatid cohesion proteins > Other sister chromatid cohesion factors

Name of this ortholog: N-acetyltransferase
KEGG ortholog K11268
Symbol: ESCO, ECO1
EC: 2.3.1.-

Genes in model organisms:
Homo sapiens (human): ESCO1, ESCO2
Mus musculus (house mouse): Esco2, Esco1
Drosophila melanogaster (fruit fly): eco
Caenorhabditis elegans (nematode): eco-1
Saccharomyces cerevisiae (budding yeast): ECO1
Arabidopsis thaliana (thale cress): CTF7
Rattus norvegicus (rat): Esco1, Esco2
Danio rerio (zebrafish): esco1, esco2
Oryza sativa japonica (Japanese rice): 4336297, 4338615

References:
Bellows AM et al. Human EFO1p exhibits acetyltransferase activity and is a unique combination of linker histone and Ctf7p/Eco1p chromatid cohesion establishment domains. Nucleic Acids Res 31:6334-43 (2003) doi:10.1093/nar/gkg811
